Text mining of the figure suggests these Homo sapiens genes: HGF, GAB1, STAT3, GRB2, CDC42, RAF1, RAC1, MTOR

Caption: Structure of (A) HGF and (B) Met. (C) Downstream signaling pathway of HGF-Met signal. HGF, hepatocyte growth factor; R, arginine; V, valine; S-S, disulfide bond; SEMA, semaphorin; PSI, plexin, semaphorin, integrin cysteine-rich domain; IPT, immunoglobulin-like regions in plexins and transcription factors; Gab1, Grb2-associated protein 1; shp2, Src homology region 2 domain-containing phosphatase-2; Grb2, growth factor receptor-bound protein 2; Stat3, signal transducer and activation of transcription-3; PI3K, phosphoinositide 3-kinase; Cdc42, cell division control protein 42 homolog; Raf1, Raf-1 proto-oncogene, serine/threonine kinase; Rac1, Rac family small GTPase 1; MEK, mitogen-activated protein kinase kinase; mTOR, mechanistic target of rapamycin; ERK, extracellular signal-regulated kinases.
Paper: Biological roles of hepatocyte growth factor-Met signaling from genetically modified animals. Takashi Kato. Biomed Rep. 2017 Dec;7(6):495-503. PMC5702962, Figure 1
Pathway figure: Structure of (A) HGF and (B) Met
